Organism: Pseudomonas aeruginosa PAO1
Location: Cytoplasmic
General function: allantoin biosynthetic process

Gene Ontology
Process: allantoin biosynthetic process

Protein: hypothetical protein (PA1516)